Type: protein
Organism: Homo sapiens

Curated causal relations that act on it:
RB1 (Retinoblastoma-associated protein) down-regulates the activity of [this protein] by binding; regulator modified by phosphorylation:Thr826.
  Evidence (PMID 15716273; Homo sapiens): We further demonstrate that pp32-Rb interaction inhibits the apoptotic activity of pp32 and stimulates proliferation.

Regulated entity: ANP32A
Identifier: P39687
Protein name: Acidic leucine-rich nuclear phosphoprotein 32 family member A